OXTR (Homo sapiens): relations recorded in Comparative Toxicogenomics Database
Gene-to-gene relations here were derived automatically, often by joining two papers through a shared chemical. They need not mean that one gene acts on the other.

OXTR has its expression controlled by EGF [PMID 24758408]; PPARA [PMID 19710929].
OXTR is affected by 17beta-estradiol [PMID 19167446, 19484750, 23664861, 24758408, 30077407, 31614463]; 2,2',5,5'-tetrachlorobiphenyl [PMID 36804509]; 2,3,7,8-tetrachlorodibenzodioxine [PMID 20044593]; 5-aza-2'-deoxycytidine [PMID 21095227]; 5-azacytidine [PMID 21245298]; Aflatoxin B2 alpha [PMID 30157460]; CGP 52608 [PMID 28238834]; Enterolactone [PMID 19167446]; N(alpha)-methyl-L-tryptophan [PMID 31054353]; Resveratrol [PMID 19167446]; S-(1,2-dichlorovinyl)-L-cysteine [PMID 35811015]; acrylamide [PMID 32763439]; all-trans-retinoic acid [PMID 21934132]; arsenite(3-) [PMID 23974009]; benzo[a]pyrene [PMID 27901495, 30157460]; benzo[a]pyrene diol epoxide I [PMID 20382639]; bisphenol A [PMID 21980460, 25181051, 29275510, 32297422]; butanal [PMID 26079696]; cadmium atom [PMID 35301059]; calcitriol [PMID 16002434, 26485663]; carbamazepine [PMID 25979313]; cisplatin [PMID 27392435]; copper(II) sulfate [PMID 19549813]; coumestrol [PMID 19167446]; crocidolite asbestos [PMID 18687144, 20831825, 25351596].
OXTR is affected by cyclosporin A [PMID 27989131]; diethylstilbestrol [PMID 36621641]; endocannabinoid [PMID 30102254]; geldanamycin [PMID 26705709]; genistein [PMID 22228119]; lipopolysaccharide [PMID 35811015]; methylmercury chloride [PMID 28001369]; phenethyl isothiocyanate [PMID 26678675]; pirinixic acid [PMID 19710929]; potassium chromate [PMID 22714537]; progesterone [PMID 18070364]; quercetin [PMID 21632981]; silicon dioxide [PMID 23806026, 25351596]; sodium arsenite [PMID 25199682]; trichostatin A [PMID 24935251, 26705709]; valproic acid [PMID 23179753, 29154799].
OXTR is in a complex with AVP; RORA.